Toll-Like Receptor -1, -2, and -6 Polymorphisms and Pulmonary Tuberculosis Susceptibility: A Systematic Review and Meta-Analysis
Toll-Like Receptor -1, -2, and -6 Polymorphisms and Pulmonary Tuberculosis Susceptibility: A Systematic Review and Meta-Analysis. Yuxiang Zhang, et al. PLoS One. 2013;8(5):e63357. PMC3653945, Figure 6

TLR2 ligands induce conformational changes of TLRs that allow interactions of TLR2 and TLR-1, -6. This heterodimer could recruit adaptor proteins MyD88 and TIRAP. MyD88 can activate NF-κB and AP-1 through IRAKs, TRAF6, TAK1, and IKK complex, resulting in induction of pro-inflammatory genes in macrophages and cDCs. TLR: Toll-Like Receptor; TIR: Toll-IL1-Receptor Domain; TIRAP: TIR domain containing adaptor protein; MyD88: Myeloid Differentiation Primary Response Gene 88; IRAK: Interleukin-1 Receptor associated kinase 1; TRAF: TNF Receptor Associated Factor; TAK: TGF-β-Actiated Kinase; IκB: Inhibitor of NF-κB; IKK: IκB kinase.

Text mining of the figure suggests these Homo sapiens genes: TLR1, TLR2, TLR6, TIRAP, MYD88, IRAK4, IRAK1, TRAF6, JUN, FOS
